pinacidil
Type: synthetic organic, approved drug

Targets:
Kir6.1 [Kcnj8] (activator, agonist; mouse; PMID 9130167)
Kir6.2 [Kcnj11] (activator, agonist; mouse; PMID 8630239)
Kir6.2 [Kcnj11] (activator, agonist; rat; PMID 8798681)